Cellular roles of Anthrax toxin
Source: NCI Pathway Interaction Database, through Pathway Commons. Organism: Homo sapiens.
Pathway Commons derived these pairs by rule from the database's reactions. Any PMIDs belong to those reactions, and may not test the pair.

Binary relations derived from the pathway's reactions:
Ca ++ affects MAPK1, MAPK3 [PMID 1330321, 7898932, 7992057, 8223433, 8226933, 8248196 and 72 more].
GTP affects MAPK1, MAPK3 [PMID 1330321, 7898932, 7992057, 8223433, 8226933, 8248196 and 68 more].
sphingosine 1-phosphate affects MAPK1, MAPK3 [PMID 1330321, 7898932, 7992057, 8223433, 8226933, 8248196 and 71 more].
(-)-epigallocatechin 3-gallate affects MAP2K2 [PMID 15031715]; MAP2K3 [PMID 10580119].
CALM1 changes the state of PRKACA [PMID 1677768, 2001286, 2114169, 3104109, 6285339, 6328915 and 25 more]; PRKACB [PMID 1677768, 2001286, 2114169, 3104109, 6285339, 6328915 and 24 more]; PRKAR1A, PRKAR1B [PMID 1677768, 2001286, 2114169, 3104109, 6285339, 6328915 and 27 more]; RPS6KB1 [PMID 1614535, 6285339, 7528328, 7760801, 9162082, 12724328]; SGK1 [PMID 6285339, 11096081, 12724328].
Each of CALM2, CALM3 changes the state of PRKACA [PMID 6285339, 12724328, 17369818, 18784251, 18799465]; PRKACB, PRKAR1A, PRKAR1B [PMID 6285339, 12724328, 17369818, 18784251]; RPS6KB1 [PMID 1614535, 6285339, 7528328, 7760801, 9162082, 12724328]; SGK1 [PMID 6285339, 11096081, 12724328].
CASP1 changes the state of IL18 [PMID 1574116, 8999548, 9121587, 12752666, 17404311, 17429439 and 1 more]; IL1B [PMID 1574116, 7878046, 8035875, 8999548, 9121587, 10080100 and 8 more].
FURIN changes the state of ANTXR1, ANTXR2 [PMID 1438214, 1644824, 9234799].
MAP2K2 changes the state of MAPK1 [PMID 1330321, 1381507, 3287375, 7559390, 7651428, 7898932 and 154 more]; MAPK3 [PMID 1330321, 1381507, 1835084, 3287375, 7535768, 7559390 and 1099 more].
MAP2K3 changes the state of CTNNA1, CTNNB1 [PMID 20705246]; PRKG1 [PMID 14530262, 17466390].
NLRP1 changes the state of CASP1 [PMID 15010463].
TNF changes the state of VCAM1 [PMID 7534305, 7956951, 9374527, 10802230, 12723939, 15304054 and 5 more].
MAP2K2 controls phosphorylation of MAPK1 [PMID 1330321, 1381507, 7559390, 7651428, 7898932, 7992057 and 110 more]; MAPK3 [PMID 1330321, 1381507, 1835084, 7535768, 7559390, 7651428 and 1059 more].
MAP2K3 controls expression of TNF.
ATP is consumed under control of CALM1, CALM2, CALM3 [PMID 6285339, 12724328].
ATP is used to produce 3',5'-cyclic AMP [PMID 6285339, 7814360, 12724328, 12834807, 14734786, 15521361].
Each of CALM1, CALM2, CALM3 controls production of 3',5'-cyclic AMP [PMID 6285339, 12724328].
MAP2K3 controls production of nitric oxide.

Genes (25): ANTXR1, ANTXR2, CALM1, CALM2, CALM3, CASP1, CTNNA1, CTNNB1, FURIN, IL18, IL1B, MAP2K2, MAP2K3, MAPK1, MAPK3, NLRP1, PRKACA, PRKACB, PRKAR1A, PRKAR1B, PRKG1, RPS6KB1, SGK1, TNF, VCAM1
Small molecules (7): (-)-epigallocatechin 3-gallate; 3',5'-cyclic AMP; ATP; Ca ++; GTP; nitric oxide; sphingosine 1-phosphate